# P-TEFb-7SKRNA-HEXIM1 complex

Organism: Homo sapiens

## Subunits
Cyclin-T1 (CCNT1, UniProt O60563). Regulatory subunit of the cyclin-dependent kinase pair (CDK9/cyclin-T1) complex, also called positive transcription elongation factor B (P-TEFb), which is proposed to facilitate the transition from abortive to productive elongation by phosphorylating the CTD (carboxy-terminal domain) of the large subunit of RNA polymerase II (RNA Pol II). In case of HIV or SIV infections, binds to the transactivation domain of the viral nuclear transcriptional activator, Tat, thereby increasing Tat's affinity for the transactivating response RNA element (TAR RNA). Serves as an essential cofactor for Tat, by promoting RNA Pol II activation, allowing transcription of viral genes.
Cell division protein kinase 9 (CDK9, UniProt P50750), EC 2.7.11.22; 2.7.11.23. Member of the cyclin-dependent kinase pair (CDK9/cyclin- T) complex, also called positive transcription elongation factor b (P-TEFb), which facilitates the transition from abortive to production elongation by phosphorylating the CTD (C-terminal domain) of the large subunit of RNA polymerase II (RNAP II), SUPT5H and RDBP. The CDK9/cyclin-K complex has also a kinase activity toward CTD of RNAP II and can substitute for P-TEFb in vitro
Protein HEXIM1 (HEXIM1, UniProt O94992). Transcriptional regulator which functions as a general RNA polymerase II transcription inhibitor. In cooperation with 7SK snRNA sequesters P-TEFb in a large inactive 7SK snRNP complex preventing RNA polymerase II phosphorylation and subsequent transcriptional elongation. May also regulate NF-kappa-B, ESR1, NR3C1 and CIITA-dependent transcriptional activity.